AraR regulon
Shewanella sp MR-7, RegPrecise 3

Biological process: Arabinose utilization
Effector: Arabinose
Regulator family: GntR/Others
Regulator locus tag: Shewmr7_1993
Regulog: AraR - Shewanellaceae
Regulator type: Transcription factor
Regulation mode: repressor
Size: 18 genes in 5 operons
Method: comparative genomics reconstruction; positions are relative to the first gene's start codon

Regulated operons:
Operon omp(Ara)
  Site: AAGTAATACAATACTACTG at -521 (score 5.8)
  omp(Ara) (Shewmr7_1977): Arabinose-regulated TonB-dependent outer membrane receptor
Operon abnA-Shewana3_2087-araL
  Site: CAGTAGTATTGTATTACTT at -85 (score 5.8)
  abnA (Shewmr7_1976): Arabinan endo-1,5-alpha-L-arabinosidase (EC 3.2.1.99)
  Shewana3_2087 (Shewmr7_1975): membrane protein, putative
  araL (Shewmr7_1974): L-arabinolactonase (EC 3.1.1.15)
Operon arb43
  Site: TGGTATTACTATAATACCA at -45 (score 6)
  arb43 (Shewmr7_1992): Hypothetical glycoside hydrolase, family 43, similar to arabinosidase
Operon araC-araY-araM-araU-araV-araW-araZ-abfA1-abfA2
  Site: TGGTATTATAGTAATACCA at -150 (score 6)
  araC (Shewmr7_1991): L-arabonate dehydratase (EC 4.2.1.25)
  araY (Shewmr7_1990): predicted L-arabinose 1-dehydrogenase (EC 1.1.1.46)
  araM (Shewmr7_1989): L-arabinose-specific 1-epimerase (mutarotase)
  araU (Shewmr7_1988): Predicted L-arabinose ABC transport system, periplasmic arabinose-binding protein
  araV (Shewmr7_1987): Predicted L-arabinose ABC transport system, ATP-binding protein
  araW (Shewmr7_1986): Predicted L-arabinose ABC transport system, permease protein 1
  araZ (Shewmr7_1985): Predicted L-arabinose ABC transport system, permease protein 2
  abfA1 (Shewmr7_1984): Alpha-L-arabinofuranosidase II precursor (EC 3.2.1.55), periplasmic
  abfA2 (Shewmr7_1983): Alpha-L-arabinofuranosidase II precursor (EC 3.2.1.55), cytoplasmic
Operon araB-araD-araA-araX
  Sites: AAATCATATTGTATTACTA at -108 (score 4.8); TAGTAATATTGTAGTACTA at -81 (score 6.1)
  araB (Shewmr7_1997): Ribulokinase (EC 2.7.1.16)
  araD (Shewmr7_1996): L-ribulose-5-phosphate 4-epimerase (EC 5.1.3.4)
  araA (Shewmr7_1995): L-arabinose isomerase (EC 5.3.1.4)
  araX (Shewmr7_1994): Hypothetical phosphoglucomutase family hydrolase in arabinose utilization cluster
